Carbofuran
Hexaplex trunculus, Comparative Toxicogenomics Database, MeSH D002235

Carbofuran results in decreased activity of protein:
- ACHE (PMID 16257038)

Carbofuran results in increased activity of protein:
- CAT (PMID 16257038)

Interactions in context:
- Cadmium promotes the reaction [Carbofuran results in decreased activity of ACHE protein] (PMID 16257038)
- [Carbofuran co-treated with Cadmium] results in increased activity of CAT protein (PMID 16257038)
